Valacyclovir
organism not stated, Comparative Toxicogenomics Database, MeSH D000077483

Interactions in context:
- SLC15A1 protein affects the metabolism of Valacyclovir (PMID 21147219)
